Gene cluster studied by experiment.
Organism: Bacteroides thetaiotaomicron VPI-5482
Genome: NC_004663.1, 4125849-4142407
Loci: BT_RS16380-BT_RS16435 (BT3235-BT3244)
Evidence: growth assay, RNA-seq, qPCR
PMID: 37451376

Genes in order:

BT_RS16380, 1-1035 (-): BACON domain-containing protein
BT_RS16385, 1053-2309 (-): DUF4302 domain-containing protein
BT_RS16390, 2322-3200 (-): zinc-binding metallopeptidase
BT_RS16395, 3214-4773 (-): RagB/SusD family nutrient uptake outer membrane protein
BT_RS25045, 8286-8429 (+): hypothetical protein
BT_RS16415, 8441-11617 (+): transporter, TC 1.B.14.6.2
BT_RS16420, 11653-13206 (+): RagB/SusD family nutrient uptake outer membrane protein
BT_RS16425, 13221-14135 (+): zinc-binding metallopeptidase
BT_RS16430, 14148-15479 (+): DUF4302 domain-containing protein
BT_RS16435, 15495-16559 (+): BACON domain-containing protein

The entry described above is pectic polysaccharide degradation locus of Bacteroides thetaiotaomicron VPI-5482 (PUL0712).